pyruvate fermentation to acetate VI (MetaCyc pathway; reactions matched in BKMS-react)

1. pyruvate + CoA + oxidized ferredoxin = acetyl-CoA + CO2 + reduced ferredoxin + 2 H+
   enzyme: pyruvate synthase (EC 1.2.7.1); 2-oxoacid oxidoreductase (ferredoxin) (EC 1.2.7.11); 3-methyl-2-oxobutanoate dehydrogenase (ferredoxin) (EC 1.2.7.7)
   note: natural substrates, generic, protein
   ids: KEGG R01196; MetaCyc PYRUFLAVREDUCT-RXN; BRENDA BR29433
2. ATP + succinate + CoA = ADP + phosphate + succinyl-CoA
   enzyme: acetate-CoA ligase (ADP-forming) (EC 6.2.1.13); succinate-CoA ligase (GDP-forming) (EC 6.2.1.4) [Homo sapiens SUCLG1, SUCLG2; Mus musculus Suclg1, Suclg2]; succinate-CoA ligase (ADP-forming) (EC 6.2.1.5) [Homo sapiens SUCLG1, SUCLA2; Mus musculus Suclg1, Sucla2; Saccharomyces cerevisiae S288C LSC1, LSC2; Escherichia coli K-12 sucC, sucD; Arabidopsis thaliana At5g08300, At5g23250, At2g20420; Bacillus subtilis subsp. subtilis str. 168 sucC, sucD]
   note: natural substrates
   ids: KEGG R00405; MetaCyc SUCCCOASYN-RXN; SABIO-RK 260; BRENDA BR88
Gene names in square brackets are Swiss-Prot proteins with that EC number.